Methylcholanthrene
organism not stated, Comparative Toxicogenomics Database, MeSH D008748

Methylcholanthrene results in increased expression of:
- CYP1A1, CYP1A2 (PMID 15890479)
- UGT1A6 (PMID 9118891)

Methylcholanthrene binds to protein:
- AHR (PMID 21666223)

Methylcholanthrene results in increased activity of protein:
- AHR (PMID 20171196)

Interactions in context:
- AHR protein affects the susceptibility to Methylcholanthrene (PMID 22978700)
- AHR protein results in decreased susceptibility to Methylcholanthrene (PMID 15882963)
- Methylcholanthrene binds to and results in increased activity of AHR protein (PMID 10769184, 16359657, 21498875)
- Mifepristone inhibits the reaction [Dexamethasone inhibits the reaction [Methylcholanthrene results in increased expression of CYP1A1 mRNA]] (PMID 24091107)
